Bordbar2011_TissueSpecific-Myocyte_MetablicNetwork (BioModels MODEL1111070002): Citric Acid Cycle
Organism: Homo sapiens
13 reactions and 29 genes.

1. aconitase, EC 4.2.1.3
   Citrate ⇌ Isocitrate  (cytoplasm)
   Genes: NM_002197.1

2. isocitrate dehydrogenase (NADP)
   Isocitrate + NADP+ ⇌ 2-Oxoglutarate + CO2 + NADPH  (cytoplasm)
   Genes: NM_005896.2

3. nucleoside-diphosphate kinase (ATP:GDP), EC 2.7.4.6
   ATP + GDP ⇌ ADP + GTP  (mitochondrion)
   Genes: NM_005009.2

4. succinate dehydrogenase
   Succinate + Ubiquinone-10 ⇌ Fumarate + Ubiquinol-10  (mitochondrion)
   Genes: (NM_001035512.1 and NM_003000.1 and NM_003002.1 and NM_004168.1) or (NM_001035511.1 and NM_003000.1 and NM_003002.1 and NM_004168.1) or (NM_003000.1 and NM_003001.3 and NM_003002.1 and NM_004168.1) or (NM_001035513.1 and NM_003000.1 and NM_003002.1 and NM_004168.1)

5. fumarase, mitochondrial, EC 4.2.1.2
   Fumarate + H2O ⇌ L-Malate  (mitochondrion)
   Genes: NM_000143.2

6. malate dehydrogenase, mitochondrial, EC 1.1.1.299, 1.1.1.37
   L-Malate + NAD+ ⇌ H+ + NADH + Oxaloacetate  (mitochondrion)
   Genes: NM_005918.2

7. citrate synthase, EC 2.3.3.1, 2.3.3.16, 2.3.3.3
   Acetyl-CoA + H2O + Oxaloacetate → Citrate + CoA + H+  (mitochondrion)
   Genes: NM_004077.2 or NM_198324.1

8. Aconitate hydratase, EC 4.2.1.3
   Citrate ⇌ Isocitrate  (mitochondrion)
   Genes: NM_001098.2

9. Isocitrate dehydrogenase (NAD+), EC 1.1.1.286, 1.1.1.41
   Isocitrate + NAD+ → 2-Oxoglutarate + CO2 + NADH  (mitochondrion)
   Genes: (NM_005530.2 and NM_174855.1 and NM_174869.1) or (NM_005530.2 and NM_174856.1 and NM_174869.1) or (NM_004135.2 and NM_005530.2 and NM_174856.1) or (NM_004135.2 and NM_005530.2 and NM_174855.1) or (NM_005530.2 and NM_006899.2 and NM_174869.1) or (NM_004135.2 and NM_005530.2 and NM_006899.2)

10. 2-oxoglutarate dehydrogenase, mitochondrial, EC 1.2.1.52, 1.2.4.2, 1.8.1.4
   2-Oxoglutarate + CoA + NAD+ → CO2 + NADH + Succinyl-CoA  (mitochondrion)
   Genes: (NM_000108.3 and NM_001933.3 and NM_001003941.1) or (NM_000108.3 and NM_001933.3 and NM_002541.2)

11. Succinate--CoA ligase (ADP-forming)
   ATP + CoA + Succinate ⇌ ADP + Phosphate + Succinyl-CoA  (mitochondrion)
   Genes: NM_003849.1 and NM_003850.1

12. Succinate--CoA ligase (GDP-forming)
   CoA + GTP + Succinate ⇌ GDP + Phosphate + Succinyl-CoA  (mitochondrion)
   Genes: NM_003848.1 and NM_003849.1

13. Isocitrate dehydrogenase (NADP+), EC 1.1.1.42
   Isocitrate + NADP+ → 2-Oxoglutarate + CO2 + NADPH  (mitochondrion)
   Genes: NM_002168.2